EEF2 (Homo sapiens): relations recorded in Comparative Toxicogenomics Database
Pathway Commons computed the links between genes from records about chemicals. Many just mean that two genes share a chemical or a treatment in the cited papers.

EEF2 has its expression controlled by FGF2 [PMID 37664457]; INS [PMID 28628672]; PARG [PMID 25628927].
EEF2 has its state changed by FLOT1 [PMID 22669515, 25895662]; FLOT2 [PMID 22669515, 25895662]; OGA; UBA2 [PMID 21554491].
EEF2 is affected by (Z)-3-butylidenephthalide [PMID 23770345]; 17beta-hydroxy-17-methylestra-4,9,11-trien-3-one [PMID 17152098, 17220478]; 3-isobutyl-1-methyl-7H-xanthine [PMID 28628672]; 4,4'-sulfonyldiphenol [PMID 28628672, 34186270]; Arsenic [PMID 35994080]; Arsenic Trioxide [PMID 19364129]; Bisphenol B [PMID 34186270]; CD437 [PMID 12958071]; CGP 52608 [PMID 28238834]; FR900359 [PMID 37730182]; N(alpha)-methyl-L-tryptophan [PMID 31054353]; Nicotine [PMID 21554491]; Resveratrol [PMID 18562309, 22349766]; aflatoxin B1 [PMID 27153756]; aristolochic acid A [PMID 33212167]; benzo[a]pyrene [PMID 25628927]; bisphenol A [PMID 28628672, 30903817, 31601247, 34186270, 37567409]; bisphenol F [PMID 28628672, 34186270]; caffeine [PMID 35688186]; chloropicrin [PMID 26352163]; coumarin [PMID 35688186]; cyclosporin A [PMID 20106945, 21163907]; cytarabine [PMID 21198554]; dexamethasone [PMID 28628672]; disodium selenite [PMID 18175754].
EEF2 is affected by doxorubicin [PMID 29803840]; enzyme inhibitor [PMID 23301498]; fulvestrant [PMID 31601247]; genistein [PMID 16705744]; gold molecular entity [PMID 34973136]; indometacin [PMID 28628672]; ivermectin [PMID 32959892]; methylparaben [PMID 31745603]; ochratoxin A [PMID 26861962]; paclitaxel [PMID 15000894]; perfluorohexanesulfonic acid [PMID 25812627]; perfluorononanoic acid [PMID 25812627]; perfluorooctane-1-sulfonic acid [PMID 25812627]; perfluorooctanoic acid [PMID 22609092, 25812627]; protein kinase inhibitor [PMID 25330770]; quinoline [PMID 18645022]; ribonucleotide; silicon dioxide [PMID 25895662]; sirolimus [PMID 25940091]; sodium arsenite [PMID 20050688, 30528433]; sunitinib [PMID 31533062]; tanespimycin [PMID 31370342]; urethane [PMID 28818685]; valproic acid [PMID 25979313, 29154799].
EEF2 is in a complex with NDRG1; RORA.